Asparagine
Homo sapiens, Comparative Toxicogenomics Database, MeSH D001216

Effects on cell and tissue processes:
- [malaoxon results in increased alpha-amino acid metabolic process] which results in increased abundance of Asparagine, in Hep G2 Cells (PMID 30673264)
- [Malathion results in increased alpha-amino acid metabolic process] which affects the abundance of Asparagine, in Hep G2 Cells (PMID 30673264)
- [Hydrogen Peroxide affects amino acid biosynthetic process] which results in increased abundance of Asparagine, in Myocytes, Cardiac, Cell Line, Transformed (PMID 35227738)
- [[Cadmium Chloride results in increased abundance of Cadmium] which affects amino acid metabolic process] which results in decreased abundance of Asparagine, in Adipocytes, Cells, Cultured (PMID 35301059)
- [[Melatonin co-treated with ortho-topolin riboside] affects amino acid metabolic process] which results in decreased abundance of Asparagine, in A549 Cells (PMID 38325522)
- [[Melatonin co-treated with ortho-topolin riboside] affects amino acid metabolic process] which results in decreased abundance of Asparagine, in Lung, Cell Line, Tumor (PMID 38325522)
- [ortho-topolin riboside affects amino acid metabolic process] which results in decreased abundance of Asparagine, in Lung, Cell Line, Tumor (PMID 38325522)
- [ortho-topolin riboside affects amino acid metabolic process] which results in increased abundance of Asparagine, in A549 Cells (PMID 38325522)
- [sodium arsenite affects amino acid metabolic process] which results in decreased abundance of Asparagine, in Hep G2 Cells (PMID 38734222)
- Asparagine results in increased negative regulation of toxin transport, in MCF-7 Cells (PMID 28174119)
- [Asparagine results in increased negative regulation of toxin transport] which results in decreased import of beta-N-methylamino-L-alanine, in MCF-7 Cells (PMID 28174119)
